Data on one enzyme class from the literature (BRENDA) (part 3 of 6)

Shaofeng, H.; Shuben, L.; Jiayin, X.; Jianzhong, N.; Chungu, X.; Haidong, T.; Wei, T. Purification and biochemical characterization of soluble methane monooxygenase hydroxylase from Methylosinus trichosporium IMV 3011 (2007), Biosci. Biotechnol. Biochem., 71, 122-129.
Organisms: Methylosinus trichosporium, Methylosinus trichosporium IMV 3011
Natural substrates and products: methane + NAD(P)H + O2 -> methanol + NAD(P)+ + H2O [Methylosinus trichosporium, Methylosinus trichosporium IMV 3011]
Substrates and products: propylene + NADH + O2 -> propylene epoxide + NAD+ + H2O [Methylosinus trichosporium, Methylosinus trichosporium IMV 3011]
Cofactors: NAD(P)H [Methylosinus trichosporium]
Metals and ions: Iron (non-heme iron, 3.02 mol iron per mol of enzyme, addition of exogenous FeCl2 or FeCl3 does not affect the enzyme activity) [Methylosinus trichosporium]; the enzyme contains very low or no amounts of copper and zinc [Methylosinus trichosporium]
Inhibitors (-): Dithionite (34% inhibition at 5 mM) [Methylosinus trichosporium]; DTT (24% inhibition at 20 mM) [Methylosinus trichosporium]; glycerol (40% inhibition at 15%) [Methylosinus trichosporium]; N2 (N2 atmosphere causes 28% inhibition) [Methylosinus trichosporium]
Specific activity: 0.604 µmol/min/mg (purified enzyme, substrate propylene) [Methylosinus trichosporium]
Subunits: hexamer (2 * 58000, alpha-subunit, + 2 * 36000, beta-subunit, + 2 * 23000, gamma-subunit, (alphabetagamma)2, SDS-PAGE) [Methylosinus trichosporium]; the enzyme mainly exists of alpha-helical regions, circular dichroism measurement [Methylosinus trichosporium]
Molecular weight: 23000 Da (2 * 58000, alpha-subunit, + 2 * 36000, beta-subunit, + 2 * 23000, gamma-subunit, (alphabetagamma)2, SDS-PAGE) [Methylosinus trichosporium]; 36000 Da (2 * 58000, alpha-subunit, + 2 * 36000, beta-subunit, + 2 * 23000, gamma-subunit, (alphabetagamma)2, SDS-PAGE) [Methylosinus trichosporium]; 58000 Da (2 * 58000, alpha-subunit, + 2 * 36000, beta-subunit, + 2 * 23000, gamma-subunit, (alphabetagamma)2, SDS-PAGE) [Methylosinus trichosporium]; 201300 Da (gel filtration) [Methylosinus trichosporium]
pH optimum: 7 (assay at) [Methylosinus trichosporium]
pI: 5.2 (isoelectric focusing) [Methylosinus trichosporium]
Stability: instability of the enzyme during purification is probably due to loss of iron [Methylosinus trichosporium]
Cloning: phylogenetic analysis [Methylosinus trichosporium]
Purification: native enzyme 8.08fold by anion exchange chromatography, ultrafiltration, gel filtration, and again anion exchange chromatography, to 95% purity [Methylosinus trichosporium]

Rudd, D.J.; Sazinsky, M.H.; Lippard, S.J.; Hedman, B.; Hodgson, K.O. X-ray absorption spectroscopic study of the reduced hydroxylases of methane monooxygenase and toluene/o-xylene monooxygenase: differences in active site structure and effects of the coupling proteins MMOB and ToMOD (2005), Inorg. Chem., 44, 4546-4554.
Organisms: Methylococcus capsulatus, Methylococcus capsulatus Bath
Natural substrates and products: methane + NADH + O2 -> methanol + NAD+ + H2O [Methylococcus capsulatus, Methylococcus capsulatus Bath]
Substrates and products: propylene + NADH + O2 -> propylene epoxide + NAD+ + H2O [Methylococcus capsulatus, Methylococcus capsulatus Bath]
Cofactors: NADH [Methylococcus capsulatus]
Metals and ions: Fe2+ (MOOH contains 3.7-4.1 Fe atoms per dimer, binding structure and geometric configuration, EXAFS and Fourier transformation analysis, detailed overview) [Methylococcus capsulatus]
kcat: 0.23 s-1 for propylene (25°C, purified enzyme) [Methylococcus capsulatus]
Temperature optimum: 25 °C (assay at) [Methylococcus capsulatus]
Crystal structure: crystal structure analysis [Methylococcus capsulatus]

Gherman, B.F.; Lippard, S.J.; Friesner, R.A. Substrate hydroxylation in methane monooxygenase: quantitative modeling via mixed quantum mechanics/molecular mechanics techniques (2005), J. Am. Chem. Soc., 127, 1025-1037.
Organisms: Methylococcus capsulatus, Methylococcus capsulatus Bath
Reaction and mechanism: methane + NAD(P)H + H+ + O2 = methanol + NAD(P)+ + H2O (reaction mechanism via carboxylate-bridged diiron center and dioxygen, a di(my-oxo)diiron(IV) intermediate termed Q is responsible for the catalytic activity with hydrocarbons, the peroxodiiron(III) intermediate precedes Q formation in the catalytic cycle, which consists of four principal steps, overview) [Methylococcus capsulatus]
Natural substrates and products: methane + NADH + O2 -> methanol + NAD+ + H2O [Methylococcus capsulatus, Methylococcus capsulatus Bath]
Substrates and products: a number of substituted methanes, e.g. CH3X (X) H, CH3, OH, CN, NO2, or F, react with MMOH, quantitative modeling of substrate hydroxylation via mixed quantum mechanics/molecular mechanics techniques, overview [Methylococcus capsulatus, Methylococcus capsulatus Bath]
Cofactors: NADH [Methylococcus capsulatus]
KM: kinetics, deuterium kinetic isotope effects, overview [Methylococcus capsulatus]
Specific activity: quantitative modeling of substrate hydroxylation via mixed quantum mechanics/molecular mechanics techniques, overview [Methylococcus capsulatus]

Blazyk, J.L.; Gassner, G.T.; Lippard, S.J. Intermolecular electron-transfer reactions in soluble methane monooxygenase: a role for hysteresis in protein function (2005), J. Am. Chem. Soc., 127, 17364-17376.
Organisms: Methylococcus capsulatus, Methylococcus capsulatus Bath
Reaction and mechanism: methane + NAD(P)H + H+ + O2 = methanol + NAD(P)+ + H2O (distribution of electrons in intermolecular electron-transfer intermediates, isomerization of the initial ternary complex is required for maximal electron-transfer rates) [Methylococcus capsulatus]
Natural substrates and products: methane + NADH + O2 -> methanol + NAD+ + H2O [Methylococcus capsulatus, Methylococcus capsulatus Bath]
Substrates and products: methane + NADH + O2 -> methanol + NAD+ + H2O (modeling intermolecular electron transfer in the sMMO system, interconversion of rapid and slow electron-transfer pathways, overview) [Methylococcus capsulatus, Methylococcus capsulatus Bath]
Cofactors: FAD [Methylococcus capsulatus]; Ferredoxin (several MMOR ferredoxin analogues, intermolecular electron transfer from ferredoxin analogues to hydroxylase protein MMOH, redox potential determinations, overview) [Methylococcus capsulatus]; NADH [Methylococcus capsulatus]
Metals and ions: Fe2+ (the [2Fe-2S] cofactor of MMOR is a one-electron carrier, the ferredoxin center must transfer two electrons sequentially to MMOH to reduce fully each diiron(III) hydroxylase active site, overview) [Methylococcus capsulatus]
Inhibitors (-): protein MMOB (inhibition of sMMO auxiliary proteins MMOB or MMOD severely diminishes electron-transfer throughput from MMOR, primarily by shifting the bulk of electron transfer to the slowest pathway, the biphasic reactions for electron transfer to MMOH from several MMOR ferredoxin analogues are also inhibited, overview) [Methylococcus capsulatus]; protein MMOD (inhibition of sMMO auxiliary proteins MMOB or MMOD severely diminishes electron-transfer throughput from MMOR, primarily by shifting the bulk of electron transfer to the slowest pathway, the biphasic reactions for electron transfer to MMOH from several MMOR ferredoxin analogues are also inhibited, overview) [Methylococcus capsulatus]
KM: thermodynamics, stopped-flow kinetics, time-course profiles for MMOH reduction by MMOR ferredoxin and by MMOR3e- [Methylococcus capsulatus]
Localisation: soluble [Methylococcus capsulatus]
Subunits: enzyme structure, the enzyme consists of a hydroxylase protein MMOH and a regulatory reductase protein MMOR, comparison of MMOH-MMOR-ferrdoxin and MMOH-MMOR, binding interactions, overview [Methylococcus capsulatus]
pH optimum: 7 (assay at) [Methylococcus capsulatus]
Temperature optimum: 4 °C (assay at) [Methylococcus capsulatus]

Beauvais, L.G.; Lippard, S.J. Reactions of the peroxo intermediate of soluble methane monooxygenase hydroxylase with ethers (2005), J. Am. Chem. Soc., 127, 7370-7378.
Organisms: Methylococcus capsulatus, Methylococcus capsulatus Bath
Reaction and mechanism: methane + NAD(P)H + H+ + O2 = methanol + NAD(P)+ + H2O (the soluble enzyme utilizes a carboxylate-bridged diiron center and dioxygen, a di(my-oxo)diiron(IV) intermediate termed Q is responsible for the catalytic activity with hydrocarbons, the peroxodiiron(III) intermediate precedes Q formation in the catalytic cycle) [Methylococcus capsulatus]
Natural substrates and products: methane + NADH + O2 -> methanol + NAD+ + H2O [Methylococcus capsulatus, Methylococcus capsulatus Bath]
Substrates and products: propylene + NADH + O2 -> propylene oxide + NAD+ + H2O (the peroxodiiron(III) intermediate that precedes Q formation in the catalytic cycle has been demonstrated to react with propylene) [Methylococcus capsulatus, Methylococcus capsulatus Bath]
Cofactors: NADH [Methylococcus capsulatus]
KM: analysis of kinetics of single turnover reactions of the two intermediates with ethyl vinyl ether and diethyl ether, single- and double-mixing stopped-flow optical spectroscopy, overview, stopped-flow kinetics, analytical model of transient kinetics [Methylococcus capsulatus]
Specific activity: 0.02-0.04 µmol/min/mg (purified MMOH, substrate propylene) [Methylococcus capsulatus]
Localisation: soluble [Methylococcus capsulatus]
pH optimum: 7 (assay at) [Methylococcus capsulatus]
Temperature optimum: 45 °C (assay at) [Methylococcus capsulatus]
Purification: native MMOH, in the purification procedure includes anion exchange chromatography and gel filtration [Methylococcus capsulatus]

Herrmann, C.; Yu, L.; Reiher, M. Spin states in polynuclear clusters: the [Fe2O2] core of the methane monooxygenase active site (2006), J. Comput. Chem., 27, 1223-1239.
Organisms: methylotrophic bacterium
Reaction and mechanism: methane + NAD(P)H + H+ + O2 = methanol + NAD(P)+ + H2O (reaction mechanism, spin states analysis of polynuclear metal clusters, a dinuclear oxygen-bridged iron(IV) model for the intermediate Q of the hydroxylase component of methane monooxygenase by means of spin-unrestricted KohnSham density functional theory, overview)
Natural substrates and products: methane + NADH + O2 -> methanol + NAD+ + H2O
Cofactors: NADH
Metals and ions: Fe2+ (spin states in the polynuclear [Fe2O2] core cluster, a dinuclear oxygen-bridged iron(IV) model for the intermediate Q of the hydroxylase component of methane monooxygenase by means of spin-unrestricted KohnSham density functional theory, calculated coupling constants in calculation of Heisenberg coupling constants with Noodlemans Broken-Symmetry approach, computational method, optimized cluster structures, overview)
KM: energetic parameters
Localisation: membrane (bound)

Zhang, J.; Zheng, H.; Groce, S.L.; Lipscomb, J.D. Basis for specificity in methane monooxygenase and related non-heme iron-containing biological oxidation catalysts (2006), J. Mol. Catal. A, 251, 54-65.
Organisms: Methylophilaceae
Reaction and mechanism: methane + NAD(P)H + H+ + O2 = methanol + NAD(P)+ + H2O (reaction mechanism and regulation, catalytic cycle of sMMO, the enzyme complex causes quantum tunneling to dominate in CĀH bond cleavage reaction for methane, selectively increasing the rate for this substrate, mechanism of C-H bond cleavage, overview)
Natural substrates and products: methane + NADH + O2 -> methanol + NAD+ + H2O (methane is oxidized to methanol with 100% efficiency with no over-oxidation, methanol is then further oxidized by other enzymes in two electron steps to CO2); access and regulation in the methane monooxygenase system via interaction of reductase protein MMOB and hydroxylase protein MMOH, regulatory effects of MMOB, overview
Substrates and products: methane + NADH + O2 -> methanol + NAD+ + H2O (for the MMOH alone the rate of turnover is increased 150fold and rate constant for O2 binding is increased 1000fold in the binary complex compared to the complete enzyme)
Cofactors: FAD (binds to the enzyme reductase protein MMOR); NADH (binds to the enzyme hydroxylase protein MMOH)
Metals and ions: Fe2+ (the enzyme contains a Fe2S2 cluster, a bis-my-hydroxo-bridged dinuclear iron cluster, that binds to the enzyme reductase domain MMOR)
Source tissue: culture condition:methane-grown cell
Variants: mutagenesis of MMOB potentially broadening the substrate range of the enzyme
Subunits: three-dimensional structure, the enzyme consists as three protein component system, the regulatory protein MMOB, containing Fe2S2 cluster and a FAD cofactor, binds to the active site-containing hydroxylase protein creating a pore sized for methane into the active site, the third component is termed B, the complex appears to cause quantum tunneling to dominate in CĀH bond cleavage reaction for methane, selectively increasing the rate for this substrate, overview
Application: synthesis (the enzyme is a base or scaffold for design of small molecule catalysts for use in large scale methanol synthesis)

Stoecker, K.; Bendinger, B.; Schoening, B.; Nielsen, P.H.; Nielsen, J.L.; Baranyi, C.; Toenshoff, E.R.; Daims, H.; Wagner, M. Cohns Crenothrix is a filamentous methane oxidizer with an unusual methane monooxygenase (2006), Proc. Natl. Acad. Sci. USA, 103, 2363-2367.
Organisms: Crenothrix polyspora
Natural substrates and products: methane + NADH + O2 -> methanol + NAD+ + H2O
Cofactors: NADH
Cloning: DNA and amino acid sequence determination and analysis, phylogenetic analysis, quantitative expression analysis

Borodina, E.; Nichol, T.; Dumont, M.G.; Smith, T.J.; Murrell, J.C. Mutagenesis of the "leucine gate" to explore the basis of catalytic versatility in soluble methane monooxygenase (2007), Appl. Environ. Microbiol., 73, 6460-6467.
Organisms: Methylosinus trichosporium
Substrates and products: biphenyl + NAD(P)H + H+ + O2 -> 2-hydroxybiphenyl + 4-hydroxybiphenyl + NAD(P)+ + H2O; ethylbenzene + NAD(P)H + H+ + O2 -> 1-phenylethanol + 3-ethylphenol + 4-ethylphenol + NAD(P)+ + H2O; methane + NAD(P)H + H+ + O2 -> methanol + NAD(P)+ + H2O; inactive toward anthracene and phenanthrene; naphthalene + NAD(P)H + H+ + O2 -> alpha-naphthol + beta-naphthol + NAD(P)+ + H2O; toluene + NAD(P)H + H+ + O2 -> benzyl alcohol + cresol + NAD(P)+ + H2O
Cofactors: NADH; NADPH
Variants: L110C (mutant shows inverted or shifted regioselectivity with naphthalene, biphenyl, and ethylbenzene as a substrate compared to the wild type enzyme); L110G (mutant shows inverted or shifted regioselectivity with naphthalene, biphenyl, and ethylbenzene as a substrate compared to the wild type enzyme); L110R (mutant shows inverted or shifted regioselectivity with naphthalene, biphenyl, and ethylbenzene as a substrate compared to the wild type enzyme); L110Y (mutant shows inverted or shifted regioselectivity with naphthalene, biphenyl and ethylbenzene as a substrate compared to the wild type enzyme)
Cloning: mutants are expressed in sMMO-negative cells of Methylosinus trichosporium

Hakemian, A.S.; Kondapalli, K.C.; Telser, J.; Hoffman, B.M.; Stemmler, T.L.; Rosenzweig, A.C. The metal centers of particulate methane monooxygenase from Methylosinus trichosporium OB3b (2008), Biochemistry, 47, 6793-6801.
Organisms: Methylosinus trichosporium
Substrates and products: methane + NAD(P)H + H+ + O2 -> methanol + NAD(P)+ + H2O; propylene + duroquinol + O2 -> propylene oxide + reduced duroquinol + H2O; propylene + NADH + H+ + O2 -> propylene epoxide + NAD+ + H2O
Cofactors: NADH; NADPH
Metals and ions: Cu2+ (the membrane-bound pMMO contains 4.8 Cu2+ ions per 100 kDa protomer the purified pMMO contains 1.4 Cu2+ ions per 100 kDa protomer, the enzyme contains a dinuclear copper center); Fe2+ (the purified pMMO contains 7.6 Fe2+ ions per 100 kDa protomer, the membrane-bound pMMO contains 2.1 Fe2+ ions per 100 kDa protomer); Zn2+ (the purified pMMO contains 1.3 Zn2+ ions per 100 kDa protomer, the membrane-bound pMMO contains 2.7 Zn2+ ions per 100 kDa protomer)
Specific activity: 0.00011 µmol/min/mg (purified enzyme, using propylene and duroquinol as substrates); 0.0029 µmol/min/mg (membrane-bound enzyme, using propylene and NADH as substrates); 0.003 µmol/min/mg (membrane-bound enzyme, using propylene and duroquinol as substrates)
Localisation: membrane
Subunits: heterotrimer (1 * 42000 + 1 * 24000 + 1 * 22000, SDS-PAGE)
Molecular weight: 22000 Da (1 * 42000 + 1 * 24000 + 1 * 22000, SDS-PAGE); 24000 Da (1 * 42000 + 1 * 24000 + 1 * 22000, SDS-PAGE); 42000 Da (1 * 42000 + 1 * 24000 + 1 * 22000, SDS-PAGE)
Crystal structure: sitting drop vapour diffusion method with 100 mM cacodylate, pH 6.5, 20% (v/v) PEG 3000, 250 mM magnesium formate or MnCl2
Purification: Source 15Q column chromatography

Mitic, N.; Schwartz, J.K.; Brazeau, B.J.; Lipscomb, J.D.; Solomon, E.I. CD and MCD studies of the effects of component B variant binding on the biferrous active site of methane monooxygenase (2008), Biochemistry, 47, 8386-8397.
Organisms: Methylosinus trichosporium
Reaction and mechanism: methane + NAD(P)H + H+ + O2 = methanol + NAD(P)+ + H2O (catalyzes the oxidation of methane through the activation of O2 at a nonheme biferrous center in the hydroxylase component MMOH)
Substrates and products: methane + NAD(P)H + H+ + O2 -> methanol + NAD(P)+ + H2O
Cofactors: FAD; NADH; NADPH
Metals and ions: Fe2+ (contains Fe2+)
Variants: T111Y (the T111Y variant of MMOB causes only a small increase in reactivity)

Zhang, Y.; Xin, J.; Chen, L.; Xia, C. The methane monooxygenase intrinsic activity of kinds of methanotrophs (2009), Appl. Biochem. Biotechnol., 157, 431-441.
Organisms: Methylococcus capsulatus, Methylococcus capsulatus HD6T, Methylomonas sp., Methylomonas sp. GYJ3, Methylosinus trichosporium
Substrates and products: methane + NADH + H+ + O2 -> methanol + NAD+ + H2O [Methylococcus capsulatus, Methylosinus trichosporium, Methylomonas sp., Methylococcus capsulatus HD6T]; pMMO has broader substrate specificity but lower activity with smaller hydrocarbons like methane, ethane, and propene compared to pMMO [Methylococcus capsulatus, Methylosinus trichosporium, Methylomonas sp., Methylococcus capsulatus HD6T]; naphthalene + NAD(P)H + O2 -> alpha-naphthol + beta-naphthol + NAD(P)+ + H2O (oxidized by sMMO) [Methylococcus capsulatus, Methylosinus trichosporium, Methylomonas sp. GYJ3, Methylococcus capsulatus HD6T]; naphthalene + NADH + H+ -> alpha-naphthol + beta-naphthol + NAD+ + H2O [Methylococcus capsulatus, Methylosinus trichosporium, Methylomonas sp., Methylococcus capsulatus HD6T]; propene + NAD(P)H + O2 -> 1,2-epoxypropane + NAD(P)+ + H2O [Methylococcus capsulatus, Methylosinus trichosporium, Methylomonas sp. GYJ3, Methylococcus capsulatus HD6T]; propene + NADH + H+ + O2 -> epoxypropane + NAD+ + H2O [Methylococcus capsulatus, Methylosinus trichosporium, Methylomonas sp.]
Cofactors: NADH [Methylococcus capsulatus, Methylosinus trichosporium, Methylomonas sp. GYJ3]; NADPH [Methylococcus capsulatus, Methylosinus trichosporium, Methylomonas sp. GYJ3]
Metals and ions: Cu2+ (cells adapted to the respective medium, either lacking Cu (sMMO production) or containing 0.01 mM Cu (pMMO production)) [Methylococcus capsulatus, Methylosinus trichosporium, Methylomonas sp. GYJ3]; sMMO activity and expression does not require Cu2+ [Methylococcus capsulatus, Methylosinus trichosporium, Methylomonas sp.]
Inhibitors (-): when cultivated in nutrients deficiency culture, activity of sMMO does not decrease [Methylococcus capsulatus]; when cultivated in nutrients deficiency culture, activity of sMMO decreases [Methylomonas sp. GYJ3]; when cultivated in nutrients deficiency culture, activity of sMMO in strain OB3b decreases, whereas activity of sMMO in strain IMV3011 does not decrease [Methylosinus trichosporium]; poly-beta-hydroxybutyrate (MMO activity dramatically decreases when cellular poly-beta-hydroxybutyrate accumulates in the second stage. The more poly-beta-hydroxybutyrate are accumulated, the slower MMO activity decreases. Cellular poly-beta-hydroxybutyrate content has some influence on the maintenance of the MMO activity) [Methylococcus capsulatus, Methylomonas sp. GYJ3, Methylosinus trichosporium]
Expression: up-regulated (sMMO is expressed at low copper/biomass ratios) [Methylococcus capsulatus, Methylosinus trichosporium, Methylomonas sp.]
Localisation: cytoplasm [Methylococcus capsulatus, Methylosinus trichosporium, Methylomonas sp.]; cytoplasm (sMMO) [Methylococcus capsulatus, Methylosinus trichosporium, Methylomonas sp. GYJ3]
Application: biotechnology (high particulate methane monooxygenase activity may contribute to the synthesis of poly-beta-hydroxybutyrate in the cell, which may be used to improve the yield of poly-beta-hydroxybutyrate in methanotrophs) [Methylococcus capsulatus, Methylomonas sp. GYJ3]; biotechnology (high particulate methane monooxygenase activity may contribute to the synthesis of poly-beta-hydroxybutyrate in the cell, which may be used to improve the yield of poly-beta-hydroxybutyrate in methanotrophs. Poly-beta-hydroxybutyrate content of strain OB3b can reach the highest level in the shortest time as compared to other methanotrophs. Nutrients deficiency condition is beneficial for strain IMV3011 to synthesize PHB whereas it is not beneficial for other strains) [Methylosinus trichosporium]

Yu, Y.; Ramsay, J.A.; Ramsay, B.A. Use of allylthiourea to produce soluble methane monooxygenase in the presence of copper (2009), Appl. Microbiol. Biotechnol., 82, 333-339.
Organisms: Methylosinus trichosporium OB3b
Substrates and products: methane + NAD(P)H + O2 -> methanol + NAD(P)+ + H2O; naphthalene + NAD(P)H + O2 -> alpha-naphthol + beta-naphthol + NAD(P)+ + H2O
Cofactors: NADH; NADPH
Inhibitors (-): Allylthiourea (pMMO inhibitor and copper chelator. Without allylthiourea strain OB3b quickly loses sMMO activity whenever it is grown on NMS medium with methane as the sole carbon and energy source. No loss of sMMO activity when the growth substrate is switched from methane to methanol when allylthiourea is added to growth medium containing copper); Cu2+ (loss of sMMO activity with copper addition to a culture growing on methanol. Recovery of sMMO activity by addition of allylthiourea)
Application: biotechnology (method by which sMMO can be produced by strain OB3b while growing on methanol in copper-containing medium)

Siewert, I.; Limberg, C. Low-molecular-weight analogues of the soluble methane monooxygenase (sMMO): from the structural mimicking of resting states and intermediates to functional models (2009), Chemistry, 15, 10316-10328.
Organisms: Bacteria
Substrates and products: methane + NAD(P)H + O2 -> methanol + NAD(P)+ + H2O (consists of three subunits, the hydroxylase (MMOH), at which the oxidation of methane takes place, the reductase (MMOR) and a small regulating unit MMOB)
Cofactors: NADH (two-electron reduction of MMOHox by NADH mediated by MMOR enables further oxidation cycles); NADPH
Inhibitors (-): Fe2+ (activation of dioxygen occurs at a diiron centre within the hydroxylase subunit. The monooxygenation of a substrate by sMMO requires only two oxidation equivalents, and, consequently, after the oxygenation the two iron centres remain in the oxidation state +III)

Scanlan, J.; Dumont, M.G.; Murrell, J.C. Involvement of MmoR and MmoG in the transcriptional activation of soluble methane monooxygenase genes in Methylosinus trichosporium OB3b (2009), FEMS Microbiol. Lett., 301, 181-187.
Organisms: Methylosinus trichosporium OB3b
Substrates and products: methane + NAD(P)H + O2 -> methanol + NAD(P)+ + H2O
Cofactors: NADH; NADPH
Metals and ions: Cu2+ (expression of the genes encoding sMMO and pMMO is regulated by copper ions, with sMMO expressed solely when copper is limiting)
Expression: up-regulated (necessary for the expression are a sigma(54)-dependent transcriptional activator, MmoR, and a putative GroEL-like chaperone, MmoG)
Localisation: cytoplasm (sMMO)

Han, W.G.; Noodleman, L. Structural model studies for the high-valent intermediate Q of methane monooxygenase from broken-symmetry density functional calculations (2008), Inorg. Chim. Acta, 361, 973-986.
Organisms: synthetic construct
Metals and ions: Iron (contains an Fe4+(micro-O)2Fe4+ center. A terminal hydroxo and a protonated His147 which is dissociated from a nearby Fe, is more asymmetric in its Fe(micro-O)2Fe diamond core, and is another very good candidate for intermediate Q)
Activators (+): contains one axial water which also H-bonds to both side chains of Glu243 and Glu114, and one bidentate carboxylate group from the side chain of Glu144, which is likely to represent the active site of MMOH-Q

Schwartz, J.K.; Wei, P.P.; Mitchell, K.H.; Fox, B.G.; Solomon, E.I. Geometric and electronic structure studies of the binuclear nonheme ferrous active site of toluene-4-monooxygenase: parallels with methane monooxygenase and insight into the role of the effector proteins in O2 activation (2008), J. Am. Chem. Soc., 130, 7098-7109.
Organisms: synthetic construct
Metals and ions: Iron (in MmoH Fe-water distances vary from about 1.9 to 2.7 A, showing Fe1 to be 5 or 6 coordinate. The effect of binding toluene-4-monooxygenase D/MmoB to toluene-4-monooxygenase H/MmoH is not to remove a water ligand from either iron but to induce a change in orientation of the terminal glutamate on Fe2. This allows O2 to bridge the diiron site and aligns the redox active orbital on each Fe for efficient 2-electron transfer, facilitating the formation of a stabilized peroxo intermediate)

Yu, Y.; Ramsay, J.A.; Ramsay, B.A. Production of soluble methane monooxygenase during growth of Methylosinus trichosporium on methanol (2009), J. Biotechnol., 139, 78-83.
Organisms: Methylosinus trichosporium OB3b
Substrates and products: methane + NAD(P)H + O2 -> methanol + NAD(P)+ + H2O; naphthalene + NAD(P)H + O2 -> alpha-naphthol + beta-naphthol + NAD(P)+ + H2O
Cofactors: NADH; NADPH
Metals and ions: Cu2+ (when allylthiourea is removed, sMMO activity is maintained for an additional 24 generations, albeit at a slightly lower level due to the presence of 0.0007 mM of Cu2+ in the feed medium)
Activators (+): when the growth-limiting substrate is switched from methane to methanol, in the presence of the particulate MMO inhibitor allylthiourea, growth continues unabated and sMMO activity is completely retained. During the brief period when both methane and methanol are present, higher sMMO activity is observed
Application: biotechnology (methanol can be employed to produce large amounts of Methylosinus trichosporium biomass containing sMMO. Enzyme expression can be maintained during growth on methanol which may aid in the development of sMMO-based industrial and environmental processes)

Anthony, C. A tribute to Howard Dalton and methane monooxygenase (2008), Sci. Prog., 91, 401-415.
Organisms: Methylococcus capsulatus
Substrates and products: ammonia + NADH + H+ + O2 -> ?; benzene + NADH + H+ + O2 -> ?; bromomethane + NADH + H+ + O2 -> ?; carbon monoxide + NADH + H+ + O2 -> ?; chloromethane + NADH + H+ + O2 -> ?; dimethyl ether + NADH + H+ + O2 -> ?; methane + NADH + H+ + O2 -> methanol + NAD+ + H2O; nitromethane + NADH + H+ + O2 -> ?; pyridine + NADH + H+ + O2 -> ?; styrene + NADH + H+ + O2 -> ?; trichloromethane + NADH + H+ + O2 -> ?
Expression: up-regulated (sMMO is produced when the copper/biomass ratio is low)
Localisation: soluble

Tinberg, C.E.; Lippard, S.J. Oxidation reactions performed by soluble methane monooxygenase hydroxylase intermediates H(peroxo) and Q proceed by distinct mechanisms (2010), Biochemistry, 49, 7902-7912.
Organisms: Methylococcus capsulatus
Natural substrates and products: methane + NADH + H+ + O2 -> methanol + H2O + NAD+; the enzyme catalyzes the selective oxidation of methane to methanol, but the enzyme is also capable of hydroxylating and epoxidizing a broad range of hydrocarbon substrates in addition to methane
Substrates and products: methanol + NADH + H+ + O2 -> ? + H2O + NAD+ (substrate of intermediate species, Hperoxo and Q, kinetics, overview); methylamine + NADH + H+ + O2 -> hydroxymethylamine + H2O + NAD+ (substrate of intermediate species, Hperoxo and Q, kinetics, overview); methylcyanide + NADH + H+ + O2 -> hydroxymethylcyanide + H2O + NAD+ (substrate of intermediate species, Hperoxo and Q, kinetics, and proposed mechanism of CH3CN hydroxylation by Hperoxo, overview); the enzyme catalyzes the selective oxidation of methane to methanol, but is also capable of hydroxylating and epoxidizing a broad range of hydrocarbon substrates in addition to methane. Reactions of the two intermediate species, of Hperoxo and Q, two oxidants that are generated sequentially during the reaction of reduced protein with O, with a panel of substrates of varying C-H bond strength, double-mixing stoppedflow spectroscopy, overview. Three classes of substrates exist according to the rate-determining step in the reaction; propylaldehyde + NADH + H+ + O2 -> ? + H2O + NAD+ (substrate of intermediate species, Hperoxo and Q, kinetics, overview)
Cofactors: NADH
KM: kinetics for class III substrates of Hperoxo, and kinetics and thermodynamic parameters for class III substrates of Q at 4°C and 20°C, overview
Specific activity: 0.3-0.45 µmol/min/mg (pH 7.0, 45°C)
Function: physiological function (soluble methane monooxygenase is a bacterial enzyme that converts methane to methanol at a carboxylate-bridged diiron center with exquisite control. The enzyme is also capable of hydroxylating and epoxidizing a broad range of hydrocarbon substrates in addition to methane)
Localisation: soluble
pH optimum: 7 (assay at)
Temperature optimum: 45 °C (assay at)

Enzyme: EC 1.14.13.25: methane monooxygenase (soluble).
Shaofeng 2007, Names used: methane monooxygenase hydroxylase [Methylosinus trichosporium]; sMMO [Methylosinus trichosporium]; soluble methane monooxygenase hydroxylase [Methylosinus trichosporium]
Rudd 2005, Names used: MMOH [Methylococcus capsulatus]
Gherman 2005, Names used: MMO Bath [Methylococcus capsulatus]
Blazyk 2005, Names used: sMMO [Methylococcus capsulatus]; soluble methane monooxygenase [Methylococcus capsulatus]
Beauvais 2005b, Names used: MMOH [Methylococcus capsulatus]; soluble methane monooxygenase hydroxylase [Methylococcus capsulatus]
Herrmann 2006, Names used: particulate methane monooxygenase; pMMO
Zhang 2006c, Names used: sMMO; soluble methane monooxygenase
Stoecker 2006, Protein: pmoA (Q2LI72) (protein A fragment, gene pmoA; a gammaproteobacterium closely related to methanotrophs)
Stoecker 2006, Names used: particulate methane monooxygenase; pMMO
Borodina 2007, Names used: sMMO; soluble methane monooxygenase
Hakemian 2008, Names used: particulate methane monooxygenase; pMMO
Mitic 2008, Names used: MMOB (cofactor-free, monomeric component of sMMO, has regulatory role in catalysis); MMOH (hydroxylase component of sMMO, contains a binuclear nonheme iron active site that is essential for O2 activation and subsequent methane oxidation); MMOR (reductase component of sMMO, contains a FAD cofactor and a [2Fe-2S] cluster, is responsible for transferring the reducing equivalents from NAD(P)H to MMOH); sMMO
Zhang 2009, Protein: HD6T [Methylococcus capsulatus, Methylococcus capsulatus HD6T]; strains OB3b and IMV3011 [Methylosinus trichosporium]
Zhang 2009, Names used: MMO [Methylococcus capsulatus, Methylosinus trichosporium, Methylomonas sp. GYJ3]; particulate methane monooxygenase [Methylococcus capsulatus, Methylosinus trichosporium, Methylomonas sp. GYJ3]; pMMO [Methylococcus capsulatus, Methylosinus trichosporium, Methylomonas sp. GYJ3]; sMMO [Methylococcus capsulatus, Methylosinus trichosporium, Methylomonas sp., Methylomonas sp. GYJ3]; soluble methane monooxygenase [Methylococcus capsulatus, Methylosinus trichosporium, Methylomonas sp.]
Yu 2009a, Names used: sMMO; soluble methane monooxygenase
Siewert 2009, Names used: sMMO; soluble methane monooxygenase
Scanlan 2009, Names used: MMOR; particulate methane monooxygenase; pMMO; sMMO; soluble methane monooxygenase
Han 2008, Names used: MMO; MMOH; soluble methane monooxygenase
Schwartz 2008, Names used: MMOB; MMOH; sMMO; soluble methane monooxygenase
Yu 2009b, Names used: sMMO; soluble methane monooxygenase
Anthony 2008, Names used: sMMO; soluble methane monooxygenase
Tinberg 2010, Names used: MMO; MMOH; soluble methane monooxygenase; soluble methane monooxygenase hydroxylase